CDKN1A: innate immunity interactions
Curated in InnateDB. Organism: Homo sapiens.

- APP physically associates with CDKN1A (physical association; CDKN1A DNA). protein array, PMID 21832049
- CDKN1A physically associates with SIPA1 (physical association; CDKN1A DNA). coimmunoprecipitation, epithelial cell, embryonic kidney cell line, PMID 21988832
- E2F1 physically asssociates with CDKN1A promoter (physical association; CDKN1A DNA). chromatin immunoprecipitation assay, epithelial cell, osteosarcoma cell line, PMID 22480684
- EIF2C2 physically associates with CDKN1A promoter (physical association; CDKN1A DNA). chromatin immunoprecipitation assay, epithelial cell, prostate adenocarcinoma cell line, PMID 23035981
- ELK1 physically associates with CDKN1A promoter (physical association; CDKN1A DNA). chromatin immunoprecipitation assay, epithelial cell, cervical cancer cell line, PMID 21642427
- EP300 physically associates with CDKN1A promoter (physical association; CDKN1A DNA). chromatin immunoprecipitation assay, epithelial cell, embryonic kidney cell line, PMID 21804610
- HNRNPK physically associates with CDKN1A promoter (physical association; CDKN1A DNA). chromatin immunoprecipitation assay, epithelial cell, cervical cancer cell line, PMID 23092970
- IKZF1 physically associates with CDKN1A promoter (physical association; IKZF1 DNA, CDKN1A DNA). chromatin immunoprecipitation assay, epithelial cell of lung, lung adenocarcinoma cell line, PMID 24522918
- INPP5D physically associates with CDKN1A (physical association; CDKN1A DNA). anti bait coimmunoprecipitation, monocyte, histiocytic lymphoma cell, PMID 19322021
- IRF3 physically associates with CDKN1A promoter (physical association; CDKN1A DNA). chromatin immunoprecipitation assay, epithelial cell of lung, lung adenocarcinoma cell line, PMID 23596302
- PCNA directly interacts with CDKN1A (direct interaction; CDKN1A DNA). isothermal titration calorimetry, PMID 23139781
- PCNA physically associates with CDKN1A (physical association; CDKN1A DNA). anti tag coimmunoprecipitation, epithelial cell, embryonic kidney cell line, PMID 11302688
- PCNA physically associates with CDKN1A (physical association; CDKN1A DNA). enzyme linked immunosorbent assay, epithelial cell, cervical cancer cell line, PMID 7780738
- PCNA physically associates with CDKN1A (physical association; CDKN1A DNA). pull down, epithelial cell, cervical cancer cell line, PMID 7780738; coimmunoprecipitation, epithelial cell, cervical cancer cell line, PMID 9178907
- PCNA physically associates with CDKN1A (physical association; CDKN1A DNA). two hybrid, PMID 7780738
- PCNA physically associates with CDKN1A (physical association; CDKN1A DNA). two hybrid, PMID 9178907
- RUNX1 physically associates with CDKN1A promoter (physical association; RUNX1 DNA, CDKN1A DNA). chromatin immunoprecipitation assay, epithelial cell, colorectal cancer cell line, PMID 23148227
- SP1 physically associates with CDKN1A promoter (physical association; CDKN1A DNA). affinity chromatography technology, epithelial cell, cervical cancer cell line, PMID 22001409
- SP1 physically associates with CDKN1A promoter (physical association; CDKN1A DNA). chromatin immunoprecipitation assay, epithelial cell, rhabdomyosarcoma cell line, PMID 24589735
- TOP3A physically associates with CDKN1A promoter (physical association; CDKN1A DNA). chromatin immunoprecipitation assay, epithelial cell, colorectal cancer cell line, PMID 24526736
- TP53 physically associates with CDKN1A promoter (physical association; CDKN1A DNA). chromatin immunoprecipitation assay, epithelial cell, cervical cancer cell line, PMID 23092970
- TP53 physically associates with CDKN1A promoter (physical association; CDKN1A DNA). chromatin immunoprecipitation assay, epithelial cell, colorectal cancer cell line, PMID 23148227
- TP53 physically associates with CDKN1A promoter (physical association; CDKN1A DNA). chromatin immunoprecipitation assay, epithelial cell, embryonic kidney cell line, PMID 21804610
- TP53 physically associates with CDKN1A promoter (physical association; CDKN1A DNA). chromatin immunoprecipitation assay, epithelial cell, osteosarcoma cell line, PMID 22480684
- TP53 physically associates with CDKN1A promoter (physical association; CDKN1A DNA). chromatin immunoprecipitation assay, squamous epithelial cell, lung squamous cell carcinoma cell line, PMID 24853421
- ZNF148 physically associates with CDKN1A promoter (physical association; CDKN1A DNA). chromatin immunoprecipitation assay, epithelial cell, hepatoma cell, PMID 22214764